A KEGG ortholog group

Functional classification
KEGG Orthology (KO) > Not Included in Pathway or Brite > Unclassified: genetic information processing > Translation

The ortholog described above: ribonuclease inhibitor
KEGG ortholog K16634
Symbol: RNH1

Genes in model organisms
Homo sapiens (human): RNH1
Mus musculus (house mouse): Rnh1
Rattus norvegicus (rat): Rnh1, 641544

Cross-references
GO: 0008428

References
Monti DM et al. The cytosolic ribonuclease inhibitor contributes to intracellular redox homeostasis. FEBS Lett 581:930-4 (2007) PMID:17292889
